RHEA:41976: a ganglioside GT1b (d18:1(4E)) + CMP-N-acetyl-beta-neuraminate = a ganglioside GQ1balpha (d18:1(4E)) + CMP + H(+)

Left side:
- a ganglioside GT1b (d18:1(4E)) [α-Neu5Ac-(2→3)-β-Gal-(1→3)-β-GalNAc-(1→4)-[α-Neu5Ac-(2→8)-α-Neu5Ac-(2→3)]-β-Gal-(1→4)-β-Glc-(1↔1')-Cer(3−)]: CHEBI:78452; formula C78H127N5O47R, charge -3; SMILES *C(=O)N[C@@H](CO[C@@H]1O[C@H](CO)[C@@H](O[C@@H]2O[C@H](CO)[C@H](O[C@@H]3O[C@H](CO)[C@H](O)[C@H](O[C@@H]4O[C@H](CO)[C@H](O)[C@H](O[C@]5(C(=O)[O-])C[C@H](O)[C@@H](NC(C)=O)[C@H]([C@H](O)[C@H](O)CO)O5)[C@H]4O)[C@H]3NC(C)=O)[C@H](O[C@]3(C(=O)[O-])C[C@H](O)[C@@H](NC(C)=O)[C@H]([C@H](O)[C@@H](CO)O[C@]4(C(=O)[O-])C[C@H](O)[C@@H](NC(C)=O)[C@H]([C@H](O)[C@H](O)CO)O4)O3)[C@H]2O)[C@H](O)[C@H]1O)[C@H](O)/C=C/CCCCCCCCCCCCC
- CMP-N-acetyl-beta-neuraminate [CMP-N-acetyl-β-neuraminate(2−)]: CHEBI:57812; formula C20H29N4O16P, charge -2; SMILES CC(=O)N[C@H]1[C@H]([C@H](O)[C@H](O)CO)O[C@](OP(=O)([O-])OC[C@H]2O[C@@H](n3ccc(N)nc3=O)[C@H](O)[C@@H]2O)(C(=O)[O-])C[C@@H]1O
Right side:
- a ganglioside GQ1balpha (d18:1(4E)) [α-Neu5Ac-(2→3)-β-D-Gal-(1→3)-[α-Neu5Ac-(2→6)]-β-D-GalNAc-(1→4)-[α-Neu5Ac-(2→8)-α-Neu5Ac-(2→3)]-β-D-Gal-(1→4)-β-D-Glc-(1↔1')-Cer(4−)]: CHEBI:78572; formula C89H143N6O55R, charge -4; SMILES *C(=O)N[C@@H](CO[C@@H]1O[C@H](CO)[C@@H](O[C@@H]2O[C@H](CO)[C@H](O[C@@H]3O[C@H](CO[C@]4(C(=O)[O-])C[C@H](O)[C@@H](NC(C)=O)[C@H]([C@H](O)[C@H](O)CO)O4)[C@H](O)[C@H](O[C@@H]4O[C@H](CO)[C@H](O)[C@H](O[C@]5(C(=O)[O-])C[C@H](O)[C@@H](NC(C)=O)[C@H]([C@H](O)[C@H](O)CO)O5)[C@H]4O)[C@H]3NC(C)=O)[C@H](O[C@]3(C(=O)[O-])C[C@H](O)[C@@H](NC(C)=O)[C@H]([C@H](O)[C@@H](CO)O[C@]4(C(=O)[O-])C[C@H](O)[C@@H](NC(C)=O)[C@H]([C@H](O)[C@H](O)CO)O4)O3)[C@H]2O)[C@H](O)[C@H]1O)[C@H](O)/C=C/CCCCCCCCCCCCC
- CMP [cytidine 5'-monophosphate(2−)]: CHEBI:60377; formula C9H12N3O8P, charge -2; SMILES Nc1ccn([C@@H]2O[C@H](COP(=O)([O-])[O-])[C@@H](O)[C@H]2O)c(=O)n1
- H(+) [hydron]: CHEBI:15378; formula H, charge 1; SMILES [H+]
Reaction SMILES (left to right): *C(=O)N[C@@H](CO[C@@H]1O[C@H](CO)[C@@H](O[C@@H]2O[C@H](CO)[C@H](O[C@@H]3O[C@H](CO)[C@H](O)[C@H](O[C@@H]4O[C@H](CO)[C@H](O)[C@H](O[C@]5(C(=O)[O-])C[C@H](O)[C@@H](NC(C)=O)[C@]([H])([C@H](O)[C@H](O)CO)O5)[C@H]4O)[C@H]3NC(C)=O)[C@H](O[C@]3(C(=O)[O-])C[C@H](O)[C@@H](NC(C)=O)[C@]([H])([C@H](O)[C@@H](CO)O[C@]4(C(=O)[O-])C[C@H](O)[C@@H](NC(C)=O)[C@]([H])([C@H](O)[C@H](O)CO)O4)O3)[C@H]2O)[C@H](O)[C@H]1O)[C@H](O)/C=C/CCCCCCCCCCCCC.[H][C@@]1([C@H](O)[C@H](O)CO)O[C@](OP(=O)([O-])OC[C@H]2O[C@@H](N3C=CC(N)=NC3=O)[C@H](O)[C@@H]2O)(C(=O)[O-])C[C@H](O)[C@H]1NC(C)=O>>*C(=O)N[C@@H](CO[C@@H]1O[C@H](CO)[C@@H](O[C@@H]2O[C@H](CO)[C@H](O[C@@H]3O[C@H](CO[C@]4(C(=O)[O-])C[C@H](O)[C@@H](NC(C)=O)[C@]([H])([C@H](O)[C@H](O)CO)O4)[C@H](O)[C@H](O[C@@H]4O[C@H](CO)[C@H](O)[C@H](O[C@]5(C(=O)[O-])C[C@H](O)[C@@H](NC(C)=O)[C@]([H])([C@H](O)[C@H](O)CO)O5)[C@H]4O)[C@H]3NC(C)=O)[C@H](O[C@]3(C(=O)[O-])C[C@H](O)[C@@H](NC(C)=O)[C@]([H])([C@H](O)[C@@H](CO)O[C@]4(C(=O)[O-])C[C@H](O)[C@@H](NC(C)=O)[C@]([H])([C@H](O)[C@H](O)CO)O4)O3)[C@H]2O)[C@H](O)[C@H]1O)[C@H](O)/C=C/CCCCCCCCCCCCC.NC1=NC(=O)N([C@@H]2O[C@H](COP(=O)([O-])[O-])[C@@H](O)[C@H]2O)C=C1.[H+]
Status: approved, chemically balanced.
Specific form of: a ganglioside GT1b + CMP-N-acetyl-beta-neuraminate = a ganglioside GQ1b alpha + CMP + H(+) (RHEA:79963)

Enzymes curated in Swiss-Prot (3 proteins, 3 organisms):
- Mus musculus (Mouse): St6galnac6, Alpha-N-acetylgalactosaminide alpha-2,6-sialyltransferase 6 (Q9JM95; physiological direction left-to-right; experimental; PMID:10702226)
- Bos taurus (Bovine): ST6GALNAC6, Alpha-N-acetylgalactosaminide alpha-2,6-sialyltransferase 6 (Q08E15; physiological direction left-to-right; by similarity)
- Homo sapiens (Human): ST6GALNAC6, Alpha-N-acetylgalactosaminide alpha-2,6-sialyltransferase 6 (Q969X2; physiological direction left-to-right; by similarity)

Literature: PMID:8082783, PMID:10702226
